gibberellin biosynthesis IV (Gibberella fujikuroi)

Source: MetaCyc pathway diagram

Processes:
1. NADPH + H+ + O2 + ent-kaurene => ent-kaurenol + H2O + NADP+
   catalysed by: GA3 [chloroplast]; ent-kaurene oxidase; PsKO1
2. H+ + NADPH + ent-kaurenol + O2 => ent-kaurenal + NADP+ + 2 H2O
   catalysed by: ent-kaurene oxidase; GA3 [chloroplast]; PsKO1
3. O2 + ent-kaurenal + NADPH => NADP+ + H2O + ent-kaur-16-en-19-oate
   catalysed by: PsKO1; ent-kaurene oxidase; GA3 [chloroplast]
4. ent-kaur-16-en-19-oate + O2 + H+ + NADPH => H2O + ent-7α-hydroxykaur-16-en-19-oate + NADP+
   catalysed by: AtKAO2; gibberellin 3β-hydroxylase / ent-kaurenoate oxidase; ent-kaurenoate oxidase; AtKAO1; PsKAO1
5. O2 + ent-7α-hydroxykaur-16-en-19-oate + H+ + NADPH => gibberellin A12-aldehyde + 2 H2O + NADP+
   catalysed by: PsKAO1; AtKAO1; ent-kaurenoate oxidase; gibberellin 3β-hydroxylase / ent-kaurenoate oxidase; AtKAO2
6. NADPH + gibberellin A12-aldehyde + H+ + O2 => NADP+ + H2O + gibberellin A14-aldehyde
   catalysed by: gibberellin 3β-hydroxylase / ent-kaurenoate oxidase; gibberellin 2β,3β-hydroxylase
7. O2 + gibberellin A14-aldehyde + NADPH => NADP+ + gibberellin A14 + H2O
   catalysed by: gibberellin 3β-hydroxylase / ent-kaurenoate oxidase
8. O2 + 2 NADP+ + gibberellin A14 => 2 NADPH + gibberellin A4 + CO2 + H+
   catalysed by: gibberellin 20-oxidase
9. A(H2) + O2 + gibberellin A4 => 2 H2O + gibberellin A7 + A
   catalysed by: gibberellin 2β,3β-hydroxylase; gibberellin 2α-hydroxylase / gibberellin 1,2-desaturase
10. NADPH + O2 + H+ + gibberellin A7 => NADP+ + gibberellin A3 + H2O
   catalysed by: gibberellin 13-hydroxylase
11. O2 + gibberellin A4 + H+ + NADPH => NADP+ + gibberellin A1 + H2O
   catalysed by: gibberellin 13-hydroxylase
12. gibberellin A12-aldehyde + NADPH + O2 => NADP+ + gibberellin A12 + H2O
   catalysed by: AtKAO2; PsKAO1; AtKAO1; ent-kaurenoate oxidase; gibberellin 3β-hydroxylase / ent-kaurenoate oxidase
13. gibberellin A12 + O2 + 2 NADP+ => 2 NADPH + gibberellin A9 + H+ + CO2
   catalysed by: gibberellin 20-oxidase
14. A(H2) + O2 + gibberellin A9 => 2 H2O + A + gibberellin A120
   catalysed by: gibberellin 2α-hydroxylase / gibberellin 1,2-desaturase
15. gibberellin A9 + O2 + A(H2) => gibberellin A40 + H2O + A
   catalysed by: gibberellin 2α-hydroxylase / gibberellin 1,2-desaturase

Identifier: PWY-5047
